Curated chemical-gene interactions, Comparative Toxicogenomics Database
Organism: Mus musculus

The compound results in increased expression of mRNA:
- Pdk4 (PMID 21182459)

Interactions in context:
- [S-8 fuel co-treated with Benzene co-treated with Toluene co-treated with the compound co-treated with Xylenes co-treated with pseudocumene co-treated with Naphthalenes co-treated with phenylcyclohexane] results in increased expression of PTGS2 mRNA (PMID 17890764)

Compound: ethylbenzene (MeSH C004912)
